EID3
Type: protein
Organism: Homo sapiens
Identifier: Q8N140
Protein name: EP300-interacting inhibitor of differentiation 3

Curated causal relations that act on it:
1. KMT5B (Histone-lysine N-methyltransferase KMT5B) increases the expression of EID3 by transcriptional regulation.
  Evidence (PMID 23720823; Mus musculus, C2C12 cell): Here we show that, when over-expressed, FRG1 binds and interferes with the activity of the histone methyltransferase Suv4-20h1 both in mammals and Drosophila. Accordingly, FRG1 over-expression or Suv4-20h1 knockdown inhibits myogenesis. The novel inhibitor of differentiation Eid3 is an FRG1/Suv4-20h1 target involved in the myogenic defects caused by FRG1 over-expression. Eid3 is down-regulated upon muscle differentiation and behaves as a myogenic inhibitor gene.